CHD4 protein (gene CHD4, UniProt A8KC83, BMDBP02421)

Organism: Bos taurus
Type: enzyme
General function: Energy production and conversion

Associated metabolites:
Zinc